A KEGG ortholog group

[Functional classification]
  KEGG Orthology (KO) > Not Included in Pathway or Brite > Poorly characterized > Function unknown

This ortholog is uncharacterized protein.
KEGG ortholog K09137

[Cross-references]
  COG: COG1993
